crotonobetainyl-CoA hydratase
KEGG ortholog K08299
Symbol: caiD
EC: 4.2.1.149

[Reactions catalysed]
  L-Carnitinyl-CoA <=> (E)-4-(Trimethylammonio)but-2-enoyl-CoA + H2O (R10675)

[Functional classification]
  KEGG Orthology (KO) > Not Included in Pathway or Brite > Unclassified: metabolism > Enzymes with EC numbers
  Enzymes > 4. Lyases > 4.2  Carbon-oxygen lyases > 4.2.1  Hydro-lyases > 4.2.1.149  crotonobetainyl-CoA hydratase

[Genes in model organisms]
  Escherichia coli K-12 MG1655: caiD

[Cross-references]
  COG: COG1024

[References]
  Elssner T et al. Involvement of coenzyme A esters and two new enzymes, an enoyl-CoA hydratase and a CoA-transferase, in the hydration of crotonobetaine to L-carnitine by Escherichia coli. Biochemistry 40:11140-8 (2001) doi:10.1021/bi0108812
